Organism: Caenorhabditis elegans
Source: iPTMnet
Note: the organism is that of the substrates

Substrates (phosphorylation sites) (1):
- crtc-1 (CREB-regulated transcription coactivator 1 homolog): S179 (UniProt); S76 (UniProt); PMID 21331044

Enzyme: AMPK
